Level of organisation: Individual
Component: process growth (GO:0040007), object multicellular organism (UBERON:0000468), action decreased
Upstream events: Decrease, Leaf development; Decrease, Cell proliferation; Increase, Cell injury/death; Increase, Cell death; Increase, pulmonate breathing; Decrease, ATP production; Decrease, Cell growth
Downstream events: Decreased, Reproductive Success; Decrease, Population growth rate
Taxa (evidence): human (moderate), rat (moderate), mouse (moderate), zebrafish (high), fathead minnow (high), Lemna minor (high), Daphnia magna (moderate)
Life stages: Embryo (high), Juvenile (high)
Sex: Unspecific (high)

Name: Decrease, Growth
Key event 1521, AOP-Wiki

Part of:
- Reduction in photophosphorylation leading to growth inhibition in aquatic plants (AOP 245, as adverse outcome)
- Uncoupling of oxidative phosphorylation leading to  growth inhibition via decreased cell proliferation (AOP 263, as adverse outcome)
- Uncoupling of oxidative phosphorylation leading to growth inhibition via ATP depletion associated cell death (AOP 264, as adverse outcome)
- Uncoupling of oxidative phosphorylation leading to growth inhibition via increased cytosolic calcium (AOP 265, as adverse outcome)
- Uncoupling of oxidative phosphorylation leading to growth inhibition via decreased Na-K ATPase activity (AOP 266, as adverse outcome)
- Uncoupling of oxidative phosphorylation leading to growth inhibition via glucose depletion (AOP 267, as adverse outcome)
- Uncoupling of oxidative phosphorylation leading to growth inhibition via mitochondrial swelling (AOP 268, as adverse outcome)
- Mitochondrial complex III antagonism leading to growth inhibition (1) (AOP 286, as adverse outcome)
- Mitochondrial complex III antagonism leading to growth inhibition (2) (AOP 287, as adverse outcome)
- Mitochondrial ATP synthase antagonism leading to growth inhibition (1) (AOP 290, as adverse outcome)
- Mitochondrial ATP synthase antagonism leading to growth inhibition (2) (AOP 291, as adverse outcome)
- Increase in reactive oxygen species leading to growth inhibition via oxidative DNA damage and cell cycle disruption (AOP 324, as adverse outcome)
- Increase in reactive oxygen species leading to growth inhibition via oxidative DNA damage and cell death (AOP 325, as adverse outcome)
- Increase in reactive oxygen species leading to growth inhibition via lipid peroxidation and decreased cell proliferation (AOP 326, as adverse outcome)
- Increase in reactive oxygen species leading to growth inhibition via lipid peroxidation and cell death (AOP 331, as adverse outcome)
- Increase in reactive oxygen species leading to growth inhibition via protein oxidation and decreased cell proliferation (AOP 332, as adverse outcome)
- Increase in reactive oxygen species leading to growth inhibition via protein oxidation and cell death (AOP 333, as adverse outcome)
- Energy deposition from internalized Ra-226 decay lower oxygen binding capacity of hemocyanin (AOP 473, as adverse outcome)
- Binding to plastoquinone B site leading to decreased population growth rate via photosystem II inhibition (AOP 567, as adverse outcome)
- Excessive reactive oxygen species leading to growth inhibition via protein oxidation and cell injury/death (AOP 596, as adverse outcome)
- Excessive reactive oxygen species leading to growth inhibition via protein oxidation and reduced cell proliferation (AOP 598, as adverse outcome)
- Excessive reactive oxygen species leading to growth inhibition via fatty acid oxidation and cell injury/death (AOP 599, as adverse outcome)
- Excessive reactive oxygen species leading to growth inhibition via fatty acid oxidation and reduced cell growth (AOP 600, as adverse outcome)
- Excessive reactive oxygen species leading to growth inhibition via fatty acid oxidation and reduced cell proliferation (AOP 601, as adverse outcome)
- Excessive reactive oxygen species leading to growth inhibition via oxidative DNA damage (AOP 602, as adverse outcome)
- Excessive reactive oxygen species leading to growth inhibition via protein oxidation and cell cycle disruption (AOP 603, as adverse outcome)
- ROS formation leading to growth inhibition modulated by the Keap1–Nrf2 antioxidant response (AOP 647, as adverse outcome)

How it works:
Decreased growth refers to a reduction in size and/or weight of a tissue, organ or individual organism. Growth is normally controlled by growth factors and mainly achieved through cell proliferation (Conlon 1999).

How it is measured or detected:
Growth can be indicated by measuring weight, length, total volume, and/or total area of a tissue, organ or individual organism.
Revised version (non-endorsed, added by You Song, 02/09/2026)
Growth can be measured as a change in size, mass, biomass, length, area, volume, or growth rate of a tissue, organ, or whole organism over a defined exposure period. The appropriate measurement depends on the biological system, life stage, and test species.
At the organism level, growth is commonly assessed by measuring body weight, wet weight, dry weight, body length, standard length, total length, shell length, shoot height, root length, frond number, frond area, cell density, biomass, or relative growth rate. Growth inhibition is typically expressed as a statistically significant reduction relative to the control, or as an effect concentration causing a defined percentage reduction in growth, such as ECx, ErCx, EyCx, LOEC, NOEC, or benchmark concentration/dose values.
For unicellular algae and cyanobacteria, growth is commonly quantified from changes in biomass over time. Biomass may be estimated using direct cell counts, electronic particle counters, microscopy, optical density, fluorescence, chlorophyll-related measurements, or other validated biomass proxies. Growth inhibition is commonly calculated from average specific growth rate and yield.
For aquatic macrophytes such as Lemna spp., growth is typically quantified using frond number and at least one additional growth-related variable, such as total frond area, dry weight, fresh weight, or image-based area measurements. Digital imaging, flatbed scanning, stereomicroscopy, or automated image-analysis tools can be used to quantify frond area and related morphological endpoints.
For terrestrial plants, growth can be measured using seedling emergence, survival, shoot height, root length, fresh or dry biomass, leaf area, and visual signs of phytotoxicity such as chlorosis, necrosis, deformation, or delayed development. Measurements may be made using rulers or calipers, analytical balances, scanners, digital imaging, or plant image-analysis software.
For aquatic invertebrates, growth may be assessed using body length, body area, wet weight, dry weight, developmental stage, or size at defined time points. In small organisms such as Daphnia, body length is often measured from microscope or stereomicroscope images using calibrated image-analysis software.
For fish and amphibians, growth is commonly assessed using wet weight, dry weight, standard length, total length, snout–vent length, condition factor, developmental stage, and specific growth rate. Measurements may be obtained using balances, calipers, digital imaging, or stereomicroscopy, depending on organism size and life stage.
For mammals and other vertebrates in repeated-dose or reproductive/developmental toxicity studies, growth-related endpoints are typically evaluated using body weight, body-weight gain, food and water consumption, pup or offspring weight, litter growth, organ weight, and developmental landmarks. These endpoints are usually interpreted together with clinical observations, survival, pathology, and reproductive or developmental parameters.
Because growth is an integrative apical endpoint, measurement should be performed over a biologically appropriate time window and interpreted in relation to survival, developmental delay, nutritional status, reproductive output, and general toxicity. Direct measurements of organismal size, biomass, or growth rate provide the strongest evidence for this key event, whereas indirect indicators such as altered morphology, reduced condition factor, or reduced organ weight may provide supporting evidence depending on biological context.
Relevant OECD Test Guidelines include, but are not limited to:
-
OECD TG 201: Freshwater Alga and Cyanobacteria, Growth Inhibition Test. This guideline directly assesses inhibition of algal or cyanobacterial growth, typically using average specific growth rate and yield as response variables.
-
OECD TG 208: Terrestrial Plant Test: Seedling Emergence and Seedling Growth Test. This guideline assesses effects on seedling emergence and early growth of terrestrial plants, including biomass, shoot height, and visible phytotoxic effects.
-
OECD TG 211: Daphnia magna Reproduction Test. Although the primary endpoint is reproductive output, the test can provide chronic organism-level information relevant to population performance, and growth-related observations such as body size may be reported as supporting endpoints when included in the study design.
-
OECD TG 212: Fish, Short-term Toxicity Test on Embryo and Sac-Fry Stages. This guideline assesses toxicity during early fish development from fertilized egg to the end of the sac-fry stage. Growth-related developmental observations may support interpretation of early-life-stage impairment.
-
OECD TG 215: Fish, Juvenile Growth Test. This guideline directly evaluates effects on juvenile fish growth. Effects are expressed using growth rate, and concentration-response analysis can be used to estimate concentrations causing a defined percentage change in growth rate.
-
OECD TG 221: Lemna sp. Growth Inhibition Test. This guideline directly assesses effects on vegetative growth of Lemna spp. using average specific growth rate and yield, commonly based on frond number and additional variables such as frond area or biomass.
-
OECD TG 228: Determination of Developmental Toxicity to Dipteran Dung Flies. This guideline is relevant where chemical exposure affects development and growth-related performance in terrestrial invertebrates.
-
OECD TG 241: Larval Amphibian Growth and Development Assay. This guideline evaluates growth and development in amphibians from fertilization through the early juvenile period.
-
OECD TG 407: Repeated Dose 28-day Oral Toxicity Study in Rodents. This guideline includes body weight and food/water consumption measurements as part of the assessment of repeated-dose systemic toxicity.
-
OECD TG 408: Repeated Dose 90-day Oral Toxicity Study in Rodents. This guideline includes body weight and related clinical observations as part of subchronic systemic toxicity assessment.
-
OECD TG 416: Two-Generation Reproduction Toxicity. This guideline evaluates effects on reproduction as well as growth and development of offspring across generations.
-
OECD TG 422: Combined Repeated Dose Toxicity Study with the Reproduction/Developmental Toxicity Screening Test. This guideline includes body weight, food/water consumption, offspring observations and measurements, and developmental parameters.
-
OECD TG 443: Extended One-Generation Reproductive Toxicity Study. This guideline evaluates reproductive and developmental effects, including health, growth, development, and function of offspring following pre- and postnatal exposure.
-
OECD TG 453: Combined Chronic Toxicity/Carcinogenicity Studies. This guideline includes body weight and body-weight gain as part of the evaluation of chronic systemic toxicity and carcinogenicity.

Taxonomic applicability:
Taxonomic applicability domain
This key event is in general applicable to all eukaryotes.
Life stage applicability domain
This key event is applicable to early life stages such as embryo and juvenile.
Sex applicability domain
This key event is sex-unspecific.

References:
Conlon I, Raff M. 1999. Size control in animal development. Cell 96:235-244. DOI: 10.1016/s0092-8674(00)80563-2.